Pdk1 (MGI:MGI:1926119)
Organism: Mus musculus
Type: Gene Ontology causal activity model

Annotated activities:
- Pdk1 acts causally upstream of or within intracellular signal transduction [sequence alignment: PMID 14749367]
Other statements:
- Pdk1 (located in mitochondrion (part of brain)) [high throughput direct assay: PMID 14651853]
- Pdk1 (located in mitochondrion (part of heart)) [high throughput direct assay: PMID 14651853]
- Pdk1 (located in mitochondrion (part of liver)) [high throughput direct assay: PMID 14651853]
- Pdk1 (located in mitochondrion (part of metanephros)) [high throughput direct assay: PMID 14651853]
- Pdk1 (located in mitochondrion) [high throughput direct assay: PMID 18614015]
- Pdk1 (located in plasma membrane) [sequence alignment: PMID 14749367]